The S1P axis in adaptive immunity.Notes: Dietary or bacterial S1P from the intestinal lumen bind to S1PRs and activate the STAT3 pathway in intestinal epithelial cells
S1pping fire: Sphingosine-1-phosphate signaling as an emerging target in inflammatory bowel disease and colitis-associated cancer. Emilie Degagné, et al. Clin Exp Gastroenterol. 2014;7:205-214. PMC4085325, F3

The role of the S1P axis in adaptive immunity.Notes: Dietary or bacterial S1P from the intestinal lumen bind to S1PRs and activate the STAT3 pathway in intestinal epithelial cells. Mucosal NFκB is activated by intracellular S1P produced by the phosphorylation of sphingosine by SphK. These two transcription factors transactivate numerous proinflammatory cytokine genes, thereby contributing to the recruitment of immune cells to the inflamed site. Moreover, STAT3 can amplify S1P/S1PR signaling by increasing the expression of S1PR1. Adaptive immune cells, namely Treg, Th1, and Th2 cells, produce a variety of cytokines in response to intestinal inflammation. Most notably, in response to NFκB and STAT3 pathway activation, Th1 and Th2 cells can produce an array of proinflammatory cytokines, including IL-1β, TNF-α, IL-5, and so on. The S1PR1 superagonist FTY720 increases Treg production of IL-10 and TGF-β, but inhibits proinflammatory cytokine production by Th1 and Th2 cells, possibly by acting through S1PRs.Abbreviations: S1P, sphingosine-1-phosphate; S1PR, sphingosine-1-phosphate receptor; SphK, sphingosine kinase; NFκB, nuclear factor kappa-light-chain-enhancer of activated B cells; STAT3, signal transducer and activator of transcription 3; Treg, regulatory T-cells; IL, interleukin; Th, T-helper; iNOS, inducible nitric oxide synthase; TNF, tumor necrosis factor; TGF, transforming growth factor.

Text mining of the figure suggests these Homo sapiens genes: MBTPS1, S1PR1, S1PR2, S1PR3, S1PR4, S1PR5, SPHK1, SPHK2, STAT3, NFKB1, RELA, RELB, REL, NFKB2, NELFCD, IL1B, NOS2, ISYNA1, IL17A, TGFB1, TGFB2, TGFB3, IL10, IL13, IL5, IL4, TNF, IL6
